Pathway figure: Hedysarum multijugum Maxim treats ulcerative colitis through the PI3K-AKT and TNF signaling pathway according to network pharmacology and molecular docking
Paper: Hedysarum multijugum Maxim treats ulcerative colitis through the PI3K-AKT and TNF signaling pathway according to network pharmacology and molecular docking. Zihao Zhang, et al. Ann Transl Med. 2022 Oct;10(20):1132. PMC9652569, F5
Automatic matches of the figure's words to Homo sapiens gene names (unchecked): CASP9, OPRM1, PLAU, JUN, E2F1, CYP1A2, MMP2, RXRA, IL1B, PRKCA, IL4, EGF, MAPK8, IFNG, HMOX1, IGFBP3, VEGFA, IGF2, BAX, CCND1, FOS, MYC, NOS2, RXRB, ESR1, AKT1, CASP3, TOP2A, RUNX2, MGAM, MPO, LYZ, CCL2, NFKBIA, RB1, MAPK1, PRKCB, CTSD, CRP, MMP1, CHEK2, EGFR, ESR2, MAPK14, PPARA, CDKN1A, BCL2, MMP9, SLPI, SELE, HSPB1, CXCL8, IL2, RELA, IL6, CXCL2, SPP1, RAF1, KDR, MMP3, CHEK1, IL10, SOD1, IKBKB, CCNA2, NOS3, CHUK, BCL2L1, CD40LG, CXCL10, AHR, IL1A, CYP3A4, PPARD, GSTM1, CYP1A1
Automatic matches of the figure's words to Mus musculus gene names (unchecked): Casp9, Oprm1, Plau, Jun, E2f1, Cyp1a2, Mmp2, Rxra, Il1b, Prkca, Il4, Egf, Mapk8, Ifng, Hmox1, Igfbp3, Vegfa, Igf2, Bax, Ccnd1, Fos, Myc, Nos2, Rxrb, Esr1, Akt1, Casp3, Top2a, Runx2, Mgam, Mpo, Ccl2, Nfkbia, Rb1, Mapk1, Prkcb, Ctsd, Crp, Chek2, Egfr, Esr2, Mapk14, Ppara, Cdkn1a, Bcl2, Mmp9, Slpi, Sele, Hspb1, Il2, Rela, Il6, Cxcl2, Spp1, Raf1, Kdr, Mmp3, Chek1, Il10, Sod1, Ikbkb, Ccna2, Nos3, Chuk, Bcl2l1, Cd40lg, Cxcl10, Ahr, Il1a, Ppard, Gstm1, Cyp1a1

Caption: Screening for hub genes. (A) Primary subnetwork. Genes in yellow nodes are used for following screening. (B) Secondary subnetwork. Genes in yellow nodes are regarded as hub genes (C) interactions between 11 hub genes.
